multiple organisms: enzymatic reactions outside pathways, EC 1.6

Source: MetaCyc

Reactions:
- 1,6-dihydro-β-NAD + H+ + oxygen <=> NAD+ + hydrogen peroxide (EC 1.6.3.5; RXN-16774)
   enzyme: 6-dihydro-NAD oxidase [Homo sapiens], encoded by RNLS (Q5VYX0); cofactors: FAD
- an oxidized unknown electron carrier + NADPH + H+ <=> a reduced unknown electron carrier + NADP+ (EC 1.6.99.1; NADPH-DEHYDROGENASE-RXN)
   enzyme: NADPH dehydrogenase [Saccharomyces cerevisiae], encoded by OYE2 (YHR179W)
- 2 ferrihemoglobin + NADH => 2 ferrohemoglobin + NAD+ + H+ (EC 1.6.2.2; RXN-11195)
   enzyme: methemoglobin reductase [Homo sapiens], encoded by CYB5R3 (P00387)
   enzyme: methemoglobin reductase [Mus musculus], encoded by Cyb5r3 (Q9DCN2)
- an oxidized hemoprotein + NADPH + H+ => a reduced hemoprotein + NADP+ (EC 1.6.2.4; NADPH--FERRIHEMOPROTEIN-REDUCTASE-RXN)
   enzyme: NADPH-cytochrome P450 reductase [Musca domestica], encoded by Q07994; cofactors: FAD, FMN
   enzyme: NADPH-cytochrome P450 reductase [Oryctolagus cuniculus], encoded by POR (P00389); cofactors: FAD, FMN
   enzyme: NADPH-cytochrome P450 reductase [Rattus norvegicus], encoded by Por (P00388); cofactors: FAD, FMN
   enzyme: NADPH-cytochrome P540 reductase [Candida maltosa], encoded by NCP1 (P50126); cofactors: FAD, FMN
   enzyme: NADPH--cytochrome P450 reductase 2 [Arabidopsis thaliana], encoded by ATR2 (At4g30210); cofactors: FMN, FAD
- an oxidized hybrid-cluster protein + NADH => a reduced hybrid-cluster protein + NAD+ (EC 1.6.-.-; RXN0-307)
   enzyme: NADH oxidoreductase [Escherichia coli], encoded by hcr (b0872); cofactors: a [2Fe-2S] iron-sulfur cluster, FAD
- 2 ferricytochrome b5 + NADH => 2 ferrocytochrome b5 + NAD+ + H+ (EC 1.6.2.2; CYTOCHROME-B5-REDUCTASE-RXN)
   enzyme: NADH-cytochrome b5 reductase [Saccharomyces cerevisiae], encoded by CBR1 (YIL043C); cofactors: FAD; inhibited by NAD+ (competitive), mercuric chloride, p-chloromercuribenzoate
   enzyme: NADH-dependent cytochrome b5 reductase [Homo sapiens], encoded by CYB5R3 (P00387); cofactors: FAD
   enzyme: NADH-cytochrome b5 reductase [Mus musculus], encoded by Cyb5r3 (Q9DCN2)
- H+ [out] + NADH [out] + a plastoquinone => NAD+ [out] + a plastoquinol (EC 1.6.5.2; RXN1YI0-16)
   enzyme: NAD(P)H dehydrogenase (quinone) [Parasynechococcus marenigrum WH 8102], encoded by ndbA (Q7U9G1)
- an electron-transfer quinone [out] + NADPH + H+ => an electron-transfer quinol [out] + NADP+ (EC 1.6.5.10; RXN0-271)
   enzyme: NADPH dehydrogenase (quinone) [Escherichia coli], encoded by mdaB (b3028); cofactors: FAD
- an electron-transfer quinone [out] + NAD(P)H + H+ => an electron-transfer quinol [out] + NAD(P)+ (EC 1.6.5.2; NQOR-RXN)
   enzyme: quinone reductase [Escherichia coli], encoded by yieF (b3713); located in cytosol
   enzyme: quinone oxidoreductase [Escherichia coli], encoded by kefF (b0046); cofactors: FMN
   enzyme: quinone reductase [Pseudomonas putida], encoded by chrR (PP_4138); located in cytosol
   enzyme: NAD(P)H dehydrogenase (quinone) [Homo sapiens], encoded by NQO1 (P15559)
   enzyme: NAD(P)H:quinone oxidoreductase [Escherichia coli], encoded by wrbA (b1004); cofactors: FMN
- a menaquinone [out] + NADH + H+ => a menaquinol [out] + NAD+ (EC 1.6.5.9; RXN-20991)
   enzyme: NADH dehydrogenase [Bacillus subtilis], encoded by yjlD (BSU12290)
- a menaquinone [out] + NADH + H+ => a menaquinol [out] + NAD+ (EC 1.6.5.9; RXN0-7123)
   enzyme: NADH:menaquinone oxidoreductase [Escherichia coli], encoded by ndh (b1109); located in inner membrane (sensu Gram-negative Bacteria)
- 1,2-dihydro-β-NAD + H+ + oxygen => NAD+ + hydrogen peroxide (EC 1.6.3.5; RXN-16775)
   enzyme: 2-dihydro-NAD oxidase [Homo sapiens], encoded by RNLS (Q5VYX0); cofactors: FAD
- 1,2-dihydro-β-NADP + H+ + oxygen => NADP+ + hydrogen peroxide (EC 1.6.3.5; RXN-15116)
   enzyme: 2-dihydro-NADP oxidase [Homo sapiens], encoded by RNLS (Q5VYX0); cofactors: FAD
- 2-methyl-1,4-benzoquinone + 2 NADPH + 2 H+ => methyl-1,4-benzoquinol + 2 NADP+ (EC 1.6.5.-; RXN0-5387)
   enzyme: NAD(P)H:quinone oxidoreductase [Escherichia coli], encoded by qorB (b4211); located in cytosol
- 1,6-dihydro-β-NADP + H+ + oxygen <=> NADP+ + hydrogen peroxide (EC 1.6.3.5; RXN-16773)
   enzyme: 6-dihydro-NADP oxidase [Homo sapiens], encoded by RNLS (Q5VYX0); cofactors: FAD
- 2 quinone + NADH + H+ => NAD+ + 2 semiquinone (EC 1.6.5.-; RXN0-6722)
   enzyme: FMN dependent NADH:quinone reductase, [Escherichia coli], encoded by azoR (b1412); cofactors: FMN; located in cytosol
